L-methionine biosynthesis via salvage pathway in Osmerus mordax (Rainbow smelt) (Atherina mordax)

Class: Amino-acid biosynthesis

Sub-pathway: L-methionine from S-methyl-5-thio-alpha-D-ribose 1-phosphate
Step 2 of 6: Methylthioribulose-1-phosphate dehydratase, gene apip, UniProt C1BJB1, EC 4.2.1.109
  5-(methylsulfanyl)-D-ribulose 1-phosphate = 5-methylsulfanyl-2,3-dioxopentyl phosphate + H2O [RHEA:15549]
  Cofactors: Zn(2+)
  Location: Cytoplasm
  Function: Catalyzes the dehydration of methylthioribulose-1-phosphate (MTRu-1-P) into 2,3-diketo-5-methylthiopentyl-1-phosphate (DK-MTP-1-P). Functions in the methionine salvage pathway. May play a role in apoptosis.
  Evidence for the pathway: by sequence model
